Relations of Homo sapiens ST3GAL1 in HumanCyc, through Pathway Commons
These relations were computed from reaction records, so a cited paper may support only one of the underlying steps.

ST3GAL1 catalyses a step that follows the step catalysed by CMAS.
ST3GAL1 catalyses a step that precedes the step catalysed by CMPK1 [PMID 11912132]; CMPK2; ST6GALNAC4 [PMID 11062056]; ST8SIA2.
ST3GAL1 controls consumption of CMP-N-acetyl-beta-neuraminate(2-) [PMID 7901202, 8027041, 8288606, 8333853, 8611500, 8920913 and 4 more].
ST3GAL1 controls production of alpha-N-acetylneuraminyl-2,3-beta-D-galactosyl-1,3-N-acetyl-D-galactosaminyl group; cytidine 5'-monophosphate(2-) [PMID 7901202, 8027041, 8288606, 8333853, 8611500, 8920913 and 3 more].